Fatty acid desaturase 1 (gene FADS1, UniProt O60427, HMDBP02649, locus 11q12.2-q13.1); also called D5D, Delta(5) desaturase, Delta(5) fatty acid desaturase

Organism: Homo sapiens
EC: 1.14.19.44
Location: Multi-pass membrane protein (Potential); Endoplasmic reticulum membrane
General function: Involved in heme binding
Specific function: Component of a lipid metabolic pathway that catalyzes biosynthesis of highly unsaturated fatty acids (HUFA) from precursor essential polyunsaturated fatty acids (PUFA) linoleic acid (LA) (18:2n-6) and alpha-linolenic acid (ALA) (18:3n-3). Catalyzes the desaturation of dihomo-gamma-linoleic acid (DHGLA) (20:3n-6) and eicosatetraenoic acid (20:4n-3) to generate arachidonic acid (AA) (20:4n-6) and eicosapentaenoic acid (EPA)(20:5n-3) respectively
Domains: FA_desaturase (PF00487), Cyt-b5 (PF00173)

Pathways:
alpha-Linolenic acid metabolism (map00592)

Associated metabolites:
Heme; Eicosapentaenoic acid (PMID 10917903, 10685788, 11026622, 9610840, 9917342); alpha-Linolenic acid (PMID 16988497, 8673626, 11518758, 8487621, 10765977)

Gene Ontology:
Function: oxidoreductase activity; ion binding; iron ion binding; oxidoreductase activity, acting on paired donors, with incorporation or reduction of molecular oxygen; heme binding; oxidoreductase activity, acting on paired donors, with oxidation of a pair of donors resulting in the reduction of molecular oxygen to two molecules of water; cation binding; metal ion binding; binding; catalytic activity; transition metal ion binding
Process: oxoacid metabolic process; organic acid metabolic process; cellular metabolic process; primary metabolic process; carboxylic acid metabolic process; monocarboxylic acid metabolic process; metabolic process; lipid metabolic process; oxidation reduction; fatty acid metabolic process; fatty acid biosynthetic process

References:
PMID 14702039, PMID 15489334, PMID 17974005, PMID 16554811, PMID 10601301, PMID 10769175, PMID 10860662